Organism: Hyperthermus butylicus (strain DSM 5456 / JCM 9403 / PLM1-5)

Sub-pathway: glycine from L-serine
Step 1 of 1: Serine hydroxymethyltransferase, gene glyA (Hbut_1252), UniProt A2BM73, EC 2.1.2.-
  Cofactors: pyridoxal 5'-phosphate
  Location: Cytoplasm
  Function: Catalyzes the reversible interconversion of serine and glycine with a modified folate serving as the one-carbon carrier. Also exhibits a pteridine-independent aldolase activity toward beta-hydroxyamino acids, producing glycine and aldehydes, via a retro-aldol mechanism.
  Evidence for the pathway: by sequence model

Pathway: glycine biosynthesis (amino-acid biosynthesis) in Hyperthermus butylicus (strain DSM 5456 / JCM 9403 / PLM1-5).
